SynGO synapse annotation of Cntn6
Organism: Mus musculus
Type: Gene Ontology causal activity model
Rationale: Analyzing parallel fiber inputs to Purkinje cells, Fig.3A shows that most vGLUT1 puncta overlapped with the punctate contactin-6 staining. Dense contactin-6 puncta were apposed to dendritic mGluR1a of Purkinje cells. These data support a presynaptic localization of contactin-6. 21/6/2017 Pim - The rationale is: (1) protein expressed in axons (parallel fibers). (2) colocalization with pre- and postsynaptic marker proteins. (3) localization in synaptosomal preparations. - Although superresolution data is not presented, based on cell type expression and colocalization data the authors conclude: "Col-lectively, these results indicate that NB-3 is localized presynaptically at glutamatergic synapses.". Experimental description: "Mice were anesthetized with pentobarbital and transcardially perfused"
Gene products: Cntn6

Annotated activities:
1. activity of Cntn6 [cell fractionation, confocal microscopy, immunodetection assay, qualitative western immunoblotting: PMID 19672956]
   occurs in: presynapse (part of parallel fiber to Purkinje cell synapse) [PMID 19672956]